MNXR104040: L-rhamnose transport (ATP-dependent)

Reaction: H(+) [side 1] + ADP [side 1] + 6-deoxy-hexose [side 1] + phosphate [side 1] = ATP [side 1] + 6-deoxy-hexose [side 2] + H2O [side 1]
Mass and charge balanced. Transport between compartments.
Compounds:
- H(+) (MNXM1; mnx:PROTON), H, charge 1, SMILES [H+]
- ADP (MNXM40333; chebi:456216), C10H12N5O10P2, charge -3, SMILES NC1=NC=NC2=C1N=CN2[C@@H]1O[C@H](COP(=O)([O-])OP(=O)([O-])[O-])[C@@H](O)[C@H]1O
- 6-deoxy-hexose (MNXM733618; chebi:231571), C6H12O5, charge 0, SMILES CC1OC(O)C(O)C(O)C1O
- phosphate (MNXM9; chebi:43474), HO4P, charge -2, SMILES [H]OP(=O)([O-])[O-]
- ATP (MNXM3; chebi:30616), C10H12N5O13P3, charge -4, SMILES NC1=NC=NC2=C1N=CN2[C@@H]1O[C@H](COP(=O)([O-])OP(=O)([O-])OP(=O)([O-])[O-])[C@@H](O)[C@H]1O
- H2O (WATER; mnx:WATER), H2O, charge 0, SMILES [H]O[H]

The same reaction in each source database:
- BiGG RMNabc (L-rhamnose transport (ATP-dependent)): ADP C10H12N5O10P2 [cytosol] + H+ [cytosol] + Phosphate [cytosol] + L-Rhamnose [cytosol] = ATP C10H12N5O13P3 [cytosol] + H2O H2O [cytosol] + L-Rhamnose [extracellular]
